Ligand: BzATP
Type: synthetic organic

Targets:
P2X1 [P2RX1] (agonist, full agonist, non-selective; human)
P2X3 [P2RX3] (agonist, full agonist, non-selective; human)
P2X4 [P2RX4] (agonist; human)
P2X7 [P2rx7] (agonist; pEC50 4.0; mouse; PMID 19558545)
P2X7 [P2RX7] (agonist; pEC50 5.3; human; PMID 19558545)
P2X7 [P2rx7] (agonist; pEC50 5.0; rat; PMID 19558545)
P2Y11 receptor [P2RY11] (agonist, full agonist; pEC50 5.0-5.1; human; PMID 10578132)